Regulator: WNT9B
Type: protein
Organism: Homo sapiens
Identifier: O14905
Protein name: Protein Wnt-9b

Targets:
- WNT9B up-regulates CHRNA1 by binding. PMID 22309736
- WNT9B up-regulates FZD3 by binding. PMID 15578921
- WNT9B up-regulates LRP5 by binding. PMID 15578921
- WNT9B up-regulates LRP6 by binding. PMID 20093360